Caption: General diagram of the fractionation pathway of crude extract (CE7) of Penicillium rubens strain 212 (PO212) by tangential-flow ultrafiltration (UF) and solid phase extraction (SPE). MF: microfiltration; HMM-PF, high molecular mass (MM) protein fraction, MMM-PF, middle MM protein fraction, LMM-MF, low MM metabolic fraction, Glu&Min: glucose and mineral enriched fraction.
Paper: Exploring the Extracellular Macromolecular Composition of Crude Extracts of Penicillium rubens Strain 212 for Elucidation Its Mode of Action as a Biocontrol Agent. Maria Carreras, et al. J Fungi (Basel). 2020 Sep;6(3):131. PMC7559091, F1
Pathway figure: General diagram of the fractionation pathway of crude extract (CE7) of Penicillium rubens strain 212 (PO212) by tangential-flow ultrafiltration (UF) and solid phase extraction (SPE)
